L-rhamnose metabolism in Burkholderia orbicola (strain MC0-3)

Class: Carbohydrate metabolism

Member: L-rhamnose mutarotase, gene rhaM (Bcenmc03_6232), UniProt B1KAV4, EC 5.1.3.32
  alpha-L-rhamnose = beta-L-rhamnose [RHEA:25584]
  Location: Cytoplasm
  Evidence for the pathway: by sequence model
